# HS2ST1
Organism: Homo sapiens
Identifier: Q7LGA3
Protein name: Heparan sulfate 2-O-sulfotransferase 1

Regulation collected from pathway and interaction resources:
MYC (Myc proto-oncogene protein) activates HS2ST1 [SPIKE; PMID 17093053]
AR (Androgen receptor) regulates transcription of HS2ST1 [HTRIdb; PMID 20610535]
TRIM28 (Transcription intermediary factor 1-beta) regulates transcription of HS2ST1 [PAZAR; PMID 17542650]

Intercellular roles and location: intracellular, transmembrane